Organism: Homo sapiens
Source: OmniPath curated transcription factor targets

Targets, with the resources that list them (1):
- INO80B (INO80 complex subunit B): KEGG

Transcription factor: ST13 (ST13 Hsp70 interacting protein)
